Organism: Staphylococcus aureus (strain USA300 / TCH1516)

Sub-pathway: CO(2) and NH(3) from urea (urease route)
Step 1 of 1: Urease subunit gamma, gene ureA (USA300HOU_2269), UniProt A8Z385, EC 3.5.1.5
  urea + 2 H2O + H(+) = hydrogencarbonate + 2 NH4(+) [RHEA:20557]
  Location: Cytoplasm
  Evidence for the pathway: by sequence model
Step 1 of 1: Urease subunit beta, gene ureB (USA300HOU_2270), UniProt A8Z386, EC 3.5.1.5
  urea + 2 H2O + H(+) = hydrogencarbonate + 2 NH4(+) [RHEA:20557]
  Location: Cytoplasm
  Evidence for the pathway: by sequence model
Step 1 of 1: Urease subunit alpha, gene ureC (USA300HOU_2271), UniProt A8Z387, EC 3.5.1.5
  urea + 2 H2O + H(+) = hydrogencarbonate + 2 NH4(+) [RHEA:20557]
  Cofactors: Ni cation
  Location: Cytoplasm
  Evidence for the pathway: by sequence model

Pathway: urea degradation (nitrogen metabolism) in Staphylococcus aureus (strain USA300 / TCH1516).
